Pathway figure: Entry routes of SARS-CoV-2 to the central nervous system (CNS) and the mechanisms of neuronal damage
Paper: Current opinion in neurological manifestations of SARS-CoV-2 infection. Ayse Basak Engin, et al. Curr Opin Toxicol. 2021 Mar 29 ;25:49-56. PMC8006515, F1

Caption: Potential entry routes of SARS-CoV-2 to the central nervous system (CNS) and the mechanisms of neuronal damage. Taken through the olfactory pathway, virus would have access to the CNS using transneuronal/synaptic routes and reaches to brain respiratory center. In the hematogenous entry route, endothelial cells may become infected, microthrombi develop due to endothelial dysfunction. CNS infection arises with the SARS-CoV-2 entrance to the brain following blood–brain barrier disruption by cytokine storm. Astrocytes incorporate the viruses either via direct contact with infected endothelial cells, or ACE2 receptors. In response to virus infection, microglial cells trigger T cell, antigen-presenting cell activation and induce synapse loss. Following neuro-invasion and replication of SARS-CoV-2, impairment of ACE2 activity due to exploitation by SARS-CoV-2, activation of AT1R by Ang II, and glutamate mediated inhibition of ACE2 activity contribute to the development of neurotoxicity and neuroinflammation. Excessive extracellular glutamate accumulation in SARS-CoV-2 infection triggers oxidative stress and neuroinflammation via NMDA receptors, while SARS-CoV-2 infection targets glutathione (GSH) biosynthesis and makes the patients more vulnerable to the detrimental effects of virus by decreasing GSH levels (Abbreviations: ACE2: angiotensin II–converting enzyme receptor-2; AMPAR: α-amino-3-hydroxy-5-methyl-4-isoxazolepropionic acid receptor; AngII: angiotensin II; AT1R: Ang II receptor type 1; BBB: blood–brain barrier; BSG/CD147: basigin; CICR: calcium-induced calcium release; CR: cytokine receptor; GSH: reduced glutathione; mt: mitochondria; NMDAR: N-methyl-d-aspartate receptor; nNOS: neuronal nitric oxide synthase; NOX: nicotinamide adenine dinucleotide phosphate oxidase; NRP1: neuropilin 1; ROS: reactive oxygen species; SARS-CoV-2: acute respiratory syndrome-coronavirus-2).
